UTP10 (SGD:S000003645)
Organism: Saccharomyces cerevisiae S288C
Type: Gene Ontology causal activity model

Annotated activities:
- UTP10 has U3 snoRNA binding [PMID 12068309]
- UTP10 acts in maturation of SSU-rRNA from tricistronic rRNA transcript (SSU-rRNA, 5.8S rRNA, LSU-rRNA) [PMID 12068309]
- UTP10 acts in endonucleolytic cleavage in 5'-ETS of tricistronic rRNA transcript (SSU-rRNA, 5.8S rRNA, LSU-rRNA) [PMID 17652137]
- UTP10 acts in endonucleolytic cleavage in ITS1 to separate SSU-rRNA from 5.8S rRNA and LSU-rRNA from tricistronic rRNA transcript (SSU-rRNA, 5.8S rRNA, LSU-rRNA) [PMID 17652137]
- UTP10 acts in positive regulation of transcription by RNA polymerase I [PMID 15489292]
- UTP10 acts in endonucleolytic cleavage to generate mature 5'-end of SSU-rRNA from (SSU-rRNA, 5.8S rRNA, LSU-rRNA) [PMID 17652137]
Other statements:
- UTP10 (located in mitochondrion) [PMID 16823961]
- UTP10 (located in nucleolus) [PMID 17652137]
- UTP10 (located in rDNA heterochromatin) [PMID 15489292]
- UTP10 (part of 90S preribosome) [PMID 17652137]
- UTP10 (part of preribosome, small subunit precursor) [PMID 17652137]
- UTP10 (part of small-subunit processome) [PMID 12068309]
- UTP10 (part of t-UTP complex) [PMID 17515605]